# adrenergic receptor alpha-2A
KEGG ortholog K04138
Symbol: ADRA2A

## Pathways
  cGMP-PKG signaling pathway (map04022)
  Neuroactive ligand-receptor interaction (map04080)
  Hormone signaling (map04081)
  Neuroactive ligand signaling (map04082)

## Diseases
  Familial partial lipodystrophy (H00420)

## Functional classification
  KEGG Orthology (KO) > Brite Hierarchies > Protein families: signaling and cellular processes > G protein-coupled receptors
  G protein-coupled receptors > Rhodopsin family > Biogenic amine > Adrenaline

## Genes in model organisms
  Homo sapiens (human): ADRA2A
  Mus musculus (house mouse): Adra2a
  Rattus norvegicus (rat): Adra2a
  Danio rerio (zebrafish): adra2a

## Cross-references
  GO: 0004938

## References
  Link R et al. Cloning of two mouse genes encoding alpha 2-adrenergic receptor subtypes and identification of a single amino acid in the mouse alpha 2-C10 homolog responsible for an interspecies variation in antagonist binding. Mol Pharmacol 42:16-27 (1992) PMID:1353249
